Compound: 2-Deoxy-2-dimethylamino-alpha-D-Glucose
KEGG compound C12067

[Properties]
Formula: C8H17NO5
Exact mass: 207.1107
Mol weight: 207.2243

[Cross-references]
PubChem: 14220
ChEBI: 29711
NIKKAJI: J2.780.207I
